Pathway figure: The Drosophila BCL6 homolog ken and barbie promotes somatic stem cell self-renewal in the testis niche
Paper: The Drosophila BCL6 homolog ken and barbie promotes somatic stem cell self-renewal in the testis niche. Melanie Issigonis, et al. Dev Biol. ;368(2):181-192. PMC3402624, F8
Possible Drosophila melanogaster genes, matched automatically to the figure's text: Stat92E, Gsc, chinmo, zfh1, Ptp61F, Socs36E, ken

Caption: Upd from the hub activates the JAK-STAT signaling pathway in adjacent GSCs and CySCs. In CySCs, activation of Stat92E leads to expression of its targets ZFH1 and Chinmo, which are both required for CySCs self-renewal. Similarly, Ken is cell-autonomously required for CySC self-renewal in a Stat92E-independent manner. Stat92E activates Socs36E and represses Ptp61F expression. Whether Ptp61F behaves as an inhibitor of Stat92E in the testis remains unknown (dashed line). See text for details.
